Organism: Homo sapiens
Source: OmniPath, functional category of intercellular communication
Parent category: ion channel

Members (1):
MS4A1

Category: b lymphocyte calcium